Candidate Mus musculus genes, from OCR of the figure and alias matching: tm, Egf, lg, Mb

Caption: (A) The exon-intron structure of the human NRG-1 gene locus. The location of the core at-risk NRG-1 HAPice, HAPChinese and HAPPortuguese haplotypes, as well as the single nucleotide polymorphism SNP8NRG243177 and a missense mutation in the exon encoding the transmembrane domain (TM) identified in Costa Rica, are indicated. (B) Schematic view of differential promoters and splicing events underlying NRG1 isoform diversity (adapted with permission from ()).
Paper: The Neuregulin Signaling Pathway and Schizophrenia: From Genes to Synapses and Neural Circuits. Andrés Buonanno. Brain Res Bull. ;83(3-4):122-131. PMC2958213, F1
Pathway figure: The Neuregulin Signaling Pathway and Schizophrenia: From Genes to Synapses and Neural Circuits
